MNXR193467: CDP-abequose:alpha-D-Man-(1->4)-alpha-L-Rha-(1->3)-alpha-D-Gal-PP-Und alpha-1,3-abequosyltransferase

Reaction: CDP + alpha-D-Tyv-(1->3)-beta-D-Man-(1->4)-alpha-L-Rha-(1->3)-alpha-D-Gal-PP-Und + H(+) = beta-D-Man-(1->4)-alpha-L-Rha-(1->3)-alpha-D-Gal-diphospho-di-trans,octa-cis-undecaprenol + CDP-3,6-dideoxy-alpha-D-mannose
Mass and charge balanced.
EC numbers: 2.4.1.60 (CDP-abequose:alpha-D-Man-(1->4)-alpha-L-Rha-(1->3)-alpha-D-Gal-PP-Und alpha-1,3-abequosyltransferase)

The same reaction in each source database:
- MetaCyc RXN-21853: CDP-alpha-D-tyvelose + beta-D-Man--(1->4)-alpha-L-Rha-(1->3)-alpha-D-Gal-PP-Und => alpha-D-Tyv-(1->3)-beta-D-Man-(1->4)-alpha-L-Rha-(1->3)-alpha-D-Gal-PP-Und + CDP + H+
